# Pcdhga6
Organism: Mus musculus

Receptors in cell-cell communication lists:
Pcdhga6: listed by CellChatDB v2, ConnectomeDB2025; PCDH signalling; cell-cell contact; PMID 35253643, 32694982, 25171406